Proposed mechanism of muscle immaturity in CDM
Aberrant myokine signaling in congenital myotonic dystrophy. Masayuki Nakamori, et al. Cell Rep. ;21(5):1240-1252. PMC5689469, F6

Proposed mechanism of muscle immaturity in CDM. Large repeat expansion since the embryonic stage causes hypermethylation at the CTCF-I site and reduction of CTCF binding at the DMPK locus. The reduction of CTCF binding promotes alternative sense transcription and suppresses antisense transcription and production of short CAG-repeat RNA that neutralizes CUGexp, resulting in enhanced RNA toxicity by CUGexp. Enhanced RNA toxicity causes activation of PKR and induction of ER stress and provokes NF-κB activation, thereby leading to activation of the IL-6/STAT3 signaling pathway. The upregulation of IL-6 and its target genes contributes to muscle immaturity in CDM.

Automatic matches of the figure's words to Homo sapiens gene names (unchecked): CTCF, DMPK, STAT3
